Reaction: 12-oxo-(9Z)-dodecenoate + H(+) = 12-oxo-trans-10-dodecenoic acid
Mass and charge balanced.

The same reaction in each source database:
- KEGG: 12-Oxo-9(Z)-dodecenoic acid <=> Traumatin
- MetaCyc: (9Z)-traumatin => traumatin
- ModelSEED: 12-Oxo-9(Z)-dodecenoic acid = Traumatin

Names: R07872
EC numbers: 5.3.3.-
Source identifiers: KEGG R07872, MetaCyc RXN-1349, ModelSEED rxn07662
MetaNetX MNXR111455
